Dexamethasone (part 40 of 41)
Homo sapiens, Comparative Toxicogenomics Database, MeSH D003907

- Glutathione inhibits the reaction [[Dexamethasone co-treated with ascorbate-2-phosphate co-treated with beta-glycerophosphoric acid co-treated with Cholecalciferol] results in increased positive regulation of biomineral tissue development], in Bone and Bones, Cell Line, Tumor (PMID 22940495)
- N-(oxo-5,6-dihydrophenanthridin-2-yl)-N,N-dimethylacetamide hydrochloride inhibits the reaction [[Dexamethasone co-treated with ascorbate-2-phosphate co-treated with beta-glycerophosphoric acid co-treated with Cholecalciferol] results in increased positive regulation of biomineral tissue development], in Chorion, Mesenchymal Stem Cells, Cells, Cultured (PMID 22940495)
- PARG mRNA inhibits the reaction [[Dexamethasone co-treated with ascorbate-2-phosphate co-treated with beta-glycerophosphoric acid co-treated with Cholecalciferol] results in increased positive regulation of biomineral tissue development], in Bone and Bones, Cell Line, Tumor (PMID 22940495)
- PARP1 mRNA promotes the reaction [[Dexamethasone co-treated with ascorbate-2-phosphate co-treated with beta-glycerophosphoric acid co-treated with Cholecalciferol] results in increased positive regulation of biomineral tissue development], in Bone and Bones, Cell Line, Tumor (PMID 22940495)
- [Dexamethasone co-treated with Lenalidomide co-treated with Bortezomib] results in increased positive regulation of blood coagulation, in Blood Vessels, Endothelial Cells, Cell Line (PMID 23696885)
- [Dexamethasone co-treated with Lenalidomide co-treated with Bortezomib] results in increased positive regulation of blood coagulation, in Monocytes, Cell Line (PMID 23696885)
- [Dexamethasone co-treated with Lenalidomide] results in increased positive regulation of blood coagulation, in Blood Vessels, Endothelial Cells, Cell Line (PMID 23696885)
- [Dexamethasone co-treated with Lenalidomide] results in increased positive regulation of blood coagulation, in Monocytes, Cell Line (PMID 23696885)
- Dexamethasone results in increased positive regulation of blood coagulation, in Blood Vessels, Endothelial Cells, Cell Line (PMID 23696885)
- Dexamethasone results in increased positive regulation of blood coagulation, in Monocytes, Cell Line (PMID 23696885)
- F3 protein affects the reaction [[Dexamethasone co-treated with Lenalidomide co-treated with Bortezomib] results in increased positive regulation of blood coagulation], in Blood Vessels, Endothelial Cells, Cell Line (PMID 23696885)
- F3 protein affects the reaction [[Dexamethasone co-treated with Lenalidomide co-treated with Bortezomib] results in increased positive regulation of blood coagulation], in Monocytes, Cell Line (PMID 23696885)
- F3 protein affects the reaction [[Dexamethasone co-treated with Lenalidomide] results in increased positive regulation of blood coagulation], in Blood Vessels, Endothelial Cells, Cell Line (PMID 23696885)
- F3 protein affects the reaction [[Dexamethasone co-treated with Lenalidomide] results in increased positive regulation of blood coagulation], in Monocytes, Cell Line (PMID 23696885)
- F3 protein affects the reaction [Dexamethasone results in increased positive regulation of blood coagulation], in Blood Vessels, Endothelial Cells, Cell Line (PMID 23696885)
- F3 protein affects the reaction [Dexamethasone results in increased positive regulation of blood coagulation], in Monocytes, Cell Line (PMID 23696885)
- [Ascorbic Acid co-treated with beta-glycerophosphoric acid co-treated with Dexamethasone co-treated with INS protein] results in increased positive regulation of bone development, in Mesenchymal Stem Cells, Cells, Cultured (PMID 25932594)
- Bexarotene inhibits the reaction [[Ascorbic Acid co-treated with beta-glycerophosphoric acid co-treated with Dexamethasone co-treated with INS protein] results in increased positive regulation of bone development], in Mesenchymal Stem Cells, Cells, Cultured (PMID 25932594)
- diazepinylbenzoic acid inhibits the reaction [LG 100268 inhibits the reaction [[Ascorbic Acid co-treated with beta-glycerophosphoric acid co-treated with Dexamethasone co-treated with INS protein] results in increased positive regulation of bone development]], in Mesenchymal Stem Cells, Cells, Cultured (PMID 25932594)
- diazepinylbenzoic acid inhibits the reaction [Rosiglitazone inhibits the reaction [[Ascorbic Acid co-treated with beta-glycerophosphoric acid co-treated with Dexamethasone co-treated with INS protein] results in increased positive regulation of bone development]], in Mesenchymal Stem Cells, Cells, Cultured (PMID 25932594)
- diazepinylbenzoic acid inhibits the reaction [tributyltin inhibits the reaction [[Ascorbic Acid co-treated with beta-glycerophosphoric acid co-treated with Dexamethasone co-treated with INS protein] results in increased positive regulation of bone development]], in Mesenchymal Stem Cells, Cells, Cultured (PMID 25932594)
- LG 100268 inhibits the reaction [[Ascorbic Acid co-treated with beta-glycerophosphoric acid co-treated with Dexamethasone co-treated with INS protein] results in increased positive regulation of bone development], in Mesenchymal Stem Cells, Cells, Cultured (PMID 25932594)
- Rosiglitazone inhibits the reaction [[Ascorbic Acid co-treated with beta-glycerophosphoric acid co-treated with Dexamethasone co-treated with INS protein] results in increased positive regulation of bone development], in Mesenchymal Stem Cells, Cells, Cultured (PMID 25932594)
- T 0070907 inhibits the reaction [Rosiglitazone inhibits the reaction [[Ascorbic Acid co-treated with beta-glycerophosphoric acid co-treated with Dexamethasone co-treated with INS protein] results in increased positive regulation of bone development]], in Mesenchymal Stem Cells, Cells, Cultured (PMID 25932594)
- T 0070907 promotes the reaction [[Ascorbic Acid co-treated with beta-glycerophosphoric acid co-treated with Dexamethasone co-treated with INS protein] results in increased positive regulation of bone development], in Mesenchymal Stem Cells, Cells, Cultured (PMID 25932594)
- tributyltin inhibits the reaction [[Ascorbic Acid co-treated with beta-glycerophosphoric acid co-treated with Dexamethasone co-treated with INS protein] results in increased positive regulation of bone development], in Mesenchymal Stem Cells, Cells, Cultured (PMID 25932594)
- tributyltin promotes the reaction [LG 100268 inhibits the reaction [[Ascorbic Acid co-treated with beta-glycerophosphoric acid co-treated with Dexamethasone co-treated with INS protein] results in increased positive regulation of bone development]], in Mesenchymal Stem Cells, Cells, Cultured (PMID 25932594)
- cordycepin inhibits the reaction [pyrrolidine dithiocarbamic acid inhibits the reaction [[Dexamethasone co-treated with ascorbate-2-phosphate co-treated with beta-glycerophosphoric acid] results in increased positive regulation of bone mineralization]], in Dental Pulp, Stem Cells (PMID 34575692)
- [Dexamethasone co-treated with ascorbate-2-phosphate co-treated with beta-glycerophosphoric acid] results in increased positive regulation of bone mineralization, in Dental Pulp, Stem Cells (PMID 34575692)
- Dexamethasone results in increased positive regulation of bone mineralization, in Osteoblasts, Cell Line (PMID 26468166)
- pyrrolidine dithiocarbamic acid inhibits the reaction [[Dexamethasone co-treated with ascorbate-2-phosphate co-treated with beta-glycerophosphoric acid] results in increased positive regulation of bone mineralization], in Dental Pulp, Stem Cells (PMID 34575692)
- Acetylcysteine inhibits the reaction [[Dexamethasone co-treated with Bortezomib] results in increased positive regulation of cell death], in Plasma Cells, Cell Line, Tumor (PMID 23063726)
- Acetylcysteine inhibits the reaction [Dexamethasone results in increased positive regulation of cell death], in Plasma Cells, Cell Line, Tumor (PMID 23063726)
- [Dexamethasone co-treated with Bortezomib] inhibits the reaction [IL6 protein results in decreased positive regulation of cell death], in Plasma Cells, Cell Line, Tumor (PMID 23063726)
- Dexamethasone results in increased positive regulation of cell death, in Plasma Cells, Cell Line, Tumor (PMID 23063726)
- [Dexamethasone co-treated with INS protein co-treated with 1-Methyl-3-isobutylxanthine co-treated with Pantothenic Acid co-treated with Biotin] results in increased positive regulation of cell fate commitment, in Adipose Tissue, White, Stromal Cells (PMID 30133442)
- [[Dexamethasone co-treated with INS protein co-treated with 1-Methyl-3-isobutylxanthine co-treated with Pantothenic Acid co-treated with Biotin] results in increased positive regulation of cell fate commitment] which results in increased white fat cell differentiation, in Adipose Tissue, White, Stromal Cells (PMID 30133442)
- Dexamethasone results in increased positive regulation of cell migration, in Human Umbilical Vein Endothelial Cells (PMID 26468166)
- Dexamethasone promotes the reaction [polyphyllin I results in decreased positive regulation of cell population proliferation], in Myeloid Progenitor Cells, Cell Line, Tumor (PMID 26821882)
- Dexamethasone results in increased positive regulation of cell population proliferation, in Human Umbilical Vein Endothelial Cells (PMID 26468166)
- [TGFB3 protein co-treated with Ascorbic Acid co-treated with Dexamethasone] results in increased positive regulation of chondrocyte differentiation, in Bone Marrow, Mesenchymal Stem Cells, Cells, Cultured (PMID 26526931)
- [1-Methyl-3-isobutylxanthine co-treated with Dexamethasone co-treated with INS protein] results in increased positive regulation of fat cell differentiation, in 3T3-L1 Cells (PMID 26200599)
- Bismuth inhibits the reaction [[INS protein co-treated with Dexamethasone co-treated with Indomethacin co-treated with 1-Methyl-3-isobutylxanthine] results in increased positive regulation of fat cell differentiation], in Adipose Tissue, Mesenchymal Stem Cells (PMID 34560244)
- Cannabidiol analog promotes the reaction [[Dexamethasone co-treated with 1-Methyl-3-isobutylxanthine co-treated with Indomethacin] results in increased positive regulation of fat cell differentiation], in Mesenchymal Stem Cells, Cells, Cultured (PMID 30382123)
- [Dexamethasone co-treated with 1-Methyl-3-isobutylxanthine co-treated with Indomethacin] results in increased positive regulation of fat cell differentiation, in Mesenchymal Stem Cells, Cells, Cultured (PMID 30382123)
- [Dexamethasone co-treated with INS protein co-treated with 1-Methyl-3-isobutylxanthine] results in increased positive regulation of fat cell differentiation, in Adipocytes, Multipotent Stem Cells, Cell Line (PMID 25617244)
- [Dexamethasone co-treated with INS protein co-treated with Pioglitazone] results in increased positive regulation of fat cell differentiation, in Adipocytes, Multipotent Stem Cells, Cell Line (PMID 17290005)
- [Dexamethasone co-treated with INS protein co-treated with Ro 41-5253] results in increased positive regulation of fat cell differentiation, in Adipocytes, Multipotent Stem Cells, Cell Line (PMID 17290005)
- [Dexamethasone co-treated with Rosiglitazone co-treated with 1-Methyl-3-isobutylxanthine co-treated with INS protein] results in increased positive regulation of fat cell differentiation, in Subcutaneous Fat, Stem Cells, Cells, Cultured (PMID 29782964)
- Dichlorodiphenyl Dichloroethylene promotes the reaction [[1-Methyl-3-isobutylxanthine co-treated with Dexamethasone co-treated with INS protein] results in increased positive regulation of fat cell differentiation], in 3T3-L1 Cells (PMID 26200599)
- [INS protein co-treated with Dexamethasone co-treated with 1-Methyl-3-isobutylxanthine co-treated with Indomethacin] results in increased positive regulation of fat cell differentiation, in Gingiva, Mesenchymal Stem Cells, Cells, Cultured (PMID 27714895)
- [INS protein co-treated with Dexamethasone co-treated with Indomethacin co-treated with 1-Methyl-3-isobutylxanthine] results in increased positive regulation of fat cell differentiation, in Adipose Tissue, Mesenchymal Stem Cells (PMID 34560244)
- Rosiglitazone promotes the reaction [[Dexamethasone co-treated with 1-Methyl-3-isobutylxanthine co-treated with Indomethacin] results in increased positive regulation of fat cell differentiation], in Mesenchymal Stem Cells (PMID 30382123)
- Cannabidiol analog inhibits the reaction [[Dexamethasone co-treated with 1-Methyl-3-isobutylxanthine co-treated with Indomethacin] results in increased positive regulation of fat cell proliferation], in Mesenchymal Stem Cells, Cells, Cultured (PMID 30382123)
- [Dexamethasone co-treated with 1-Methyl-3-isobutylxanthine co-treated with Indomethacin] results in increased positive regulation of fat cell proliferation, in Mesenchymal Stem Cells, Cells, Cultured (PMID 30382123)
- arsenite inhibits the reaction [Dexamethasone results in increased positive regulation of glucocorticoid receptor signaling pathway], in Liver, Cell Line, Tumor (PMID 2298732)
- Cadmium Chloride inhibits the reaction [Dexamethasone results in increased positive regulation of glucocorticoid receptor signaling pathway], in Liver, Cell Line, Tumor (PMID 2298732)
- Dexamethasone results in increased positive regulation of glucocorticoid receptor signaling pathway, in Liver, Cell Line, Tumor (PMID 2298732)
- Dexamethasone results in increased positive regulation of gluconeogenesis, in Hep G2 Cells (PMID 26616219)
- Dexamethasone inhibits the reaction [lipoteichoic acid affects positive regulation of granulocyte macrophage colony-stimulating factor production], in Respiratory System, Myocytes, Smooth Muscle, Cells, Cultured (PMID 23981542)
- [1-Methyl-3-isobutylxanthine co-treated with Dexamethasone co-treated with INS protein] inhibits the reaction [TGFB1 protein results in increased positive regulation of hepatic stellate cell activation], in Hepatic Stellate Cells, Cell Line (PMID 26435214, 26806094)
- SIRT1 protein promotes the reaction [[1-Methyl-3-isobutylxanthine co-treated with Dexamethasone co-treated with INS protein] inhibits the reaction [TGFB1 protein results in increased positive regulation of hepatic stellate cell activation]], in Hepatic Stellate Cells, Cell Line (PMID 26435214)
- [INHBA protein co-treated with Dimethyl Sulfoxide co-treated with HGF protein co-treated with OSM protein co-treated with Dexamethasone] results in increased positive regulation of hepatocyte differentiation, in Hepatocytes, Cell Line (PMID 25084468)
- Valproic Acid promotes the reaction [[INHBA protein co-treated with Dimethyl Sulfoxide co-treated with HGF protein co-treated with OSM protein co-treated with Dexamethasone] results in increased positive regulation of hepatocyte differentiation], in Hepatocytes, Cell Line (PMID 25084468)
- [Dexamethasone co-treated with Lenalidomide] results in increased positive regulation of humoral immune response, in Blood (PMID 23892921)
- [Dexamethasone co-treated with ascorbate-2-phosphate co-treated with beta-glycerophosphoric acid co-treated with Cholecalciferol] affects positive regulation of hydrogen peroxide biosynthetic process, in Bone and Bones, Cell Line, Tumor (PMID 22940495)
- Dexamethasone results in decreased positive regulation of insulin secretion involved in cellular response to glucose stimulus, in Islets of Langerhans (PMID 25851902)
- 17 alpha-Hydroxyprogesterone Caproate inhibits the reaction [[Dexamethasone co-treated with Rosiglitazone co-treated with 1-Methyl-3-isobutylxanthine co-treated with INS protein] results in increased positive regulation of lipid storage], in Subcutaneous Fat, Stem Cells, Cells, Cultured (PMID 29782964)
- 17-alpha-Hydroxyprogesterone inhibits the reaction [[Dexamethasone co-treated with Rosiglitazone co-treated with 1-Methyl-3-isobutylxanthine co-treated with INS protein] results in increased positive regulation of lipid storage], in Subcutaneous Fat, Stem Cells, Cells, Cultured (PMID 29782964)
- 2-chloro-5-nitrobenzanilide inhibits the reaction [[Dexamethasone co-treated with Rosiglitazone co-treated with 1-Methyl-3-isobutylxanthine co-treated with INS protein] results in increased positive regulation of lipid storage], in Subcutaneous Fat, Stem Cells, Cells, Cultured (PMID 29782964)
- Bismuth inhibits the reaction [[INS protein co-treated with Dexamethasone co-treated with Indomethacin co-treated with 1-Methyl-3-isobutylxanthine] results in increased positive regulation of lipid storage], in Adipose Tissue, Mesenchymal Stem Cells (PMID 34560244)
- Cannabidiol analog promotes the reaction [[Dexamethasone co-treated with 1-Methyl-3-isobutylxanthine co-treated with Indomethacin] results in increased positive regulation of lipid storage], in Mesenchymal Stem Cells, Cells, Cultured (PMID 30382123)
- Cyproterone Acetate inhibits the reaction [[Dexamethasone co-treated with Rosiglitazone co-treated with 1-Methyl-3-isobutylxanthine co-treated with INS protein] results in increased positive regulation of lipid storage], in Subcutaneous Fat, Stem Cells, Cells, Cultured (PMID 29782964)
- [Dexamethasone co-treated with 1-Methyl-3-isobutylxanthine co-treated with Indomethacin] results in increased positive regulation of lipid storage, in Mesenchymal Stem Cells, Cells, Cultured (PMID 30382123)
- [Dexamethasone co-treated with Rosiglitazone co-treated with 1-Methyl-3-isobutylxanthine co-treated with INS protein] results in increased positive regulation of lipid storage, in Subcutaneous Fat, Stem Cells, Cells, Cultured (PMID 29782964)
- Equilin inhibits the reaction [[Dexamethasone co-treated with Rosiglitazone co-treated with 1-Methyl-3-isobutylxanthine co-treated with INS protein] results in increased positive regulation of lipid storage], in Subcutaneous Fat, Stem Cells, Cells, Cultured (PMID 29782964)
- [INS protein co-treated with Dexamethasone co-treated with Indomethacin co-treated with 1-Methyl-3-isobutylxanthine] results in increased positive regulation of lipid storage, in Adipose Tissue, Mesenchymal Stem Cells (PMID 34560244)
- Mifepristone inhibits the reaction [[Dexamethasone co-treated with Rosiglitazone co-treated with 1-Methyl-3-isobutylxanthine co-treated with INS protein] results in increased positive regulation of lipid storage], in Subcutaneous Fat, Stem Cells, Cells, Cultured (PMID 29782964)
- Norethindrone inhibits the reaction [[Dexamethasone co-treated with Rosiglitazone co-treated with 1-Methyl-3-isobutylxanthine co-treated with INS protein] results in increased positive regulation of lipid storage], in Subcutaneous Fat, Stem Cells, Cells, Cultured (PMID 29782964)
- Norgestrel inhibits the reaction [[Dexamethasone co-treated with Rosiglitazone co-treated with 1-Methyl-3-isobutylxanthine co-treated with INS protein] results in increased positive regulation of lipid storage], in Subcutaneous Fat, Stem Cells, Cells, Cultured (PMID 29782964)
- Spironolactone inhibits the reaction [[Dexamethasone co-treated with Rosiglitazone co-treated with 1-Methyl-3-isobutylxanthine co-treated with INS protein] results in increased positive regulation of lipid storage], in Subcutaneous Fat, Stem Cells, Cells, Cultured (PMID 29782964)
- Dexamethasone inhibits the reaction [Particulate Matter results in increased positive regulation of myeloid dendritic cell activation], in Dendritic Cells (PMID 28463086)
- Dexamethasone inhibits the reaction [[Particulate Matter results in increased positive regulation of myeloid dendritic cell activation] which results in increased positive regulation of T cell proliferation], in CD4-Positive T-Lymphocytes (PMID 28463086)
- Dexamethasone inhibits the reaction [[Particulate Matter results in increased positive regulation of myeloid dendritic cell activation] which results in increased T-helper 17 cell lineage commitment], in CD4-Positive T-Lymphocytes (PMID 28463086)
- [Dexamethasone co-treated with ascorbate-2-phosphate co-treated with beta-glycerophosphoric acid co-treated with Cholecalciferol] results in increased positive regulation of NAD+ ADP-ribosyltransferase activity, in Bone and Bones, Cell Line, Tumor (PMID 22940495)
- PARG mRNA inhibits the reaction [[Dexamethasone co-treated with ascorbate-2-phosphate co-treated with beta-glycerophosphoric acid co-treated with Cholecalciferol] results in increased positive regulation of NAD+ ADP-ribosyltransferase activity], in Bone and Bones, Cell Line, Tumor (PMID 22940495)
- PARP1 mRNA promotes the reaction [[Dexamethasone co-treated with ascorbate-2-phosphate co-treated with beta-glycerophosphoric acid co-treated with Cholecalciferol] results in increased positive regulation of NAD+ ADP-ribosyltransferase activity], in Bone and Bones, Cell Line, Tumor (PMID 22940495)
- CAT protein inhibits the reaction [[Dexamethasone co-treated with ascorbate-2-phosphate co-treated with beta-glycerophosphoric acid co-treated with Cholecalciferol] results in increased positive regulation of necrotic cell death], in Bone and Bones, Cell Line, Tumor (PMID 22940495)
- [Dexamethasone co-treated with ascorbate-2-phosphate co-treated with beta-glycerophosphoric acid co-treated with Cholecalciferol] results in increased positive regulation of necrotic cell death, in Bone and Bones, Cell Line, Tumor (PMID 22940495)
- [Dexamethasone co-treated with ascorbate-2-phosphate co-treated with beta-glycerophosphoric acid co-treated with Cholecalciferol] results in increased positive regulation of necrotic cell death, in Chorion, Mesenchymal Stem Cells, Cells, Cultured (PMID 22940495)
- Glutathione inhibits the reaction [[Dexamethasone co-treated with ascorbate-2-phosphate co-treated with beta-glycerophosphoric acid co-treated with Cholecalciferol] results in increased positive regulation of necrotic cell death], in Bone and Bones, Cell Line, Tumor (PMID 22940495)
- PARG mRNA inhibits the reaction [[Dexamethasone co-treated with ascorbate-2-phosphate co-treated with beta-glycerophosphoric acid co-treated with Cholecalciferol] results in increased positive regulation of necrotic cell death], in Bone and Bones, Cell Line, Tumor (PMID 22940495)
- PARP1 mRNA promotes the reaction [[Dexamethasone co-treated with ascorbate-2-phosphate co-treated with beta-glycerophosphoric acid co-treated with Cholecalciferol] results in increased positive regulation of necrotic cell death], in Bone and Bones, Cell Line, Tumor (PMID 22940495)
- [Dexamethasone co-treated with Bortezomib] results in decreased positive regulation of NF-kappaB transcription factor activity, in Plasma Cells, Cell Line, Tumor (PMID 23063726)
- [Dexamethasone co-treated with beta-glycerophosphoric acid co-treated with ascorbate-2-phosphate] results in increased positive regulation of odontoblast differentiation, in Dental Pulp, Stem Cells (PMID 35738543)
- lead nitrate inhibits the reaction [[Dexamethasone co-treated with beta-glycerophosphoric acid co-treated with ascorbate-2-phosphate] results in increased positive regulation of odontoblast differentiation], in Dental Pulp, Stem Cells (PMID 35738543)
- [Ascorbic Acid co-treated with beta-glycerophosphoric acid co-treated with Dexamethasone] results in increased positive regulation of osteoblast differentiation, in Adipose Tissue, Mesenchymal Stem Cells, Cells, Cultured (PMID 26424790)
- [Dexamethasone co-treated with ascorbate-2-phosphate co-treated with beta-glycerophosphoric acid co-treated with Cholecalciferol] results in increased positive regulation of osteoblast differentiation, in Bone and Bones, Cell Line, Tumor (PMID 22940495)
- [Dexamethasone co-treated with ascorbate-2-phosphate co-treated with beta-glycerophosphoric acid co-treated with Cholecalciferol] results in increased positive regulation of osteoblast differentiation, in Chorion, Mesenchymal Stem Cells, Cells, Cultured (PMID 22940495)
- [Dexamethasone co-treated with beta-glycerophosphoric acid co-treated with ascorbate-2-phosphate] results in increased positive regulation of osteoblast differentiation, in Gingiva, Mesenchymal Stem Cells, Cells, Cultured (PMID 27714895, 27932991)
- [Dexamethasone co-treated with beta-glycerophosphoric acid co-treated with Ascorbic Acid] results in increased positive regulation of osteoblast differentiation, in Mesenchymal Stem Cells, Cells, Cultured (PMID 30382123)
- Dexamethasone results in increased positive regulation of protein import into nucleus, in Pancreas, Cell Line, Tumor (PMID 32619553)
- [Dexamethasone results in increased positive regulation of protein import into nucleus] which affects the localization of NR3C1 protein, in Pancreas, Cell Line, Tumor (PMID 32619553)
- Mifepristone inhibits the reaction [Dexamethasone results in increased positive regulation of protein import into nucleus], in Pancreas, Cell Line, Tumor (PMID 32619553)
- Mifepristone inhibits the reaction [[Dexamethasone results in increased positive regulation of protein import into nucleus] which affects the localization of NR3C1 protein], in Pancreas, Cell Line, Tumor (PMID 32619553)
- Dexamethasone results in increased positive regulation of protein localization to nucleus, in Granulosa Cells, Cell Line, Tumor (PMID 34537908)
- [Dexamethasone results in increased positive regulation of protein localization to nucleus] which affects the localization of NR3C1 protein, in Granulosa Cells, Cell Line, Tumor (PMID 34537908)
- [1-Methyl-3-isobutylxanthine co-treated with Dexamethasone co-treated with INS protein] results in increased positive regulation of sequestering of triglyceride, in 3T3-L1 Cells (PMID 26200599)
- Dichlorodiphenyl Dichloroethylene promotes the reaction [[1-Methyl-3-isobutylxanthine co-treated with Dexamethasone co-treated with INS protein] results in increased positive regulation of sequestering of triglyceride], in 3T3-L1 Cells (PMID 26200599)
- [Dexamethasone co-treated with Insulin co-treated with Indomethacin co-treated with 1-Methyl-3-isobutylxanthine] results in increased positive regulation of stem cell differentiation, in Dental Pulp, Stem Cells (PMID 34575692)
- Dexamethasone results in decreased prostaglandin production involved in inflammatory response, in Cartilage, Articular, Chondrocytes, Cells, Cultured (PMID 25314295)
- [Dexamethasone results in decreased prostaglandin production involved in inflammatory response] which results in decreased abundance of Dinoprostone, in Cartilage, Articular, Chondrocytes, Cells, Cultured (PMID 25314295)
- Dexamethasone affects protein import into nucleus, in HeLa Cells (PMID 34273429, 34500009)
- [Dexamethasone affects protein import into nucleus] which results in decreased import of NR3C1 protein, in HeLa Cells (PMID 34273429)
- [Dexamethasone affects protein import into nucleus] which results in increased import of NR3C1 protein, in HeLa Cells (PMID 34500009)
- Mifepristone inhibits the reaction [[Dexamethasone affects protein import into nucleus] which results in decreased import of NR3C1 protein], in HeLa Cells (PMID 34273429)
- monobutyl phthalate inhibits the reaction [[Dexamethasone affects protein import into nucleus] which results in decreased import of NR3C1 protein], in HeLa Cells (PMID 34273429)
- 5-amino-7-(cyclohexylamino)-1-ethyl-6-fluoro-4-oxo-1,4-dihydroquinoline-3-carboxylic acid inhibits the reaction [Dexamethasone results in increased protein lipidation], in Hepatocytes, Cell Line (PMID 33359579)
- bafilomycin A1 promotes the reaction [Dexamethasone results in increased protein lipidation], in Hepatocytes, Cell Line (PMID 33359579)
- Dexamethasone results in increased protein lipidation, in Hepatocytes, Cell Line (PMID 33359579)
- Mifepristone inhibits the reaction [Dexamethasone results in increased protein lipidation], in Hepatocytes, Cell Line (PMID 33359579)
- Sirolimus promotes the reaction [Dexamethasone results in increased protein lipidation], in Hepatocytes, Cell Line (PMID 33359579)
- CAT protein inhibits the reaction [[Dexamethasone co-treated with ascorbate-2-phosphate co-treated with beta-glycerophosphoric acid co-treated with Cholecalciferol] results in increased protein poly-ADP-ribosylation], in Bone and Bones, Cell Line, Tumor (PMID 22940495)
- [Dexamethasone co-treated with ascorbate-2-phosphate co-treated with beta-glycerophosphoric acid co-treated with Cholecalciferol] results in increased protein poly-ADP-ribosylation, in Bone and Bones, Cell Line, Tumor (PMID 22940495)
- PARG mRNA inhibits the reaction [[Dexamethasone co-treated with ascorbate-2-phosphate co-treated with beta-glycerophosphoric acid co-treated with Cholecalciferol] results in increased protein poly-ADP-ribosylation], in Bone and Bones, Cell Line, Tumor (PMID 22940495)
- PARP1 mRNA promotes the reaction [[Dexamethasone co-treated with ascorbate-2-phosphate co-treated with beta-glycerophosphoric acid co-treated with Cholecalciferol] results in increased protein poly-ADP-ribosylation], in Bone and Bones, Cell Line, Tumor (PMID 22940495)
- Dexamethasone results in increased reactive oxygen species metabolic process, in Blood, Cell Line, Tumor (PMID 22471522)
- IL6 protein promotes the reaction [Dexamethasone results in increased reactive oxygen species metabolic process], in Blood, Cell Line, Tumor (PMID 22471522)
- Dexamethasone affects regulation of blood pressure, in Cardiovascular System (PMID 1656149)
- Dexamethasone affects the reaction [Cocaine results in increased regulation of blood pressure], in Cardiovascular System (PMID 10780258)
- [Dexamethasone co-treated with Nifedipine co-treated with Atenolol co-treated with Antihypertensive Agents] results in decreased regulation of blood pressure, in Cardiovascular System (PMID 3142437)
- Dexamethasone results in decreased regulation of blood pressure, in Cardiovascular System (PMID 2706798, 282066, 3015796)
- Dexamethasone results in increased regulation of blood pressure, in Cardiovascular System (PMID 10584476, 10780258, 15769980)
- Dexamethasone affects regulation of DNA-templated transcription, in Bone and Bones, Cell Line, Tumor (PMID 35483669)
- Dexamethasone affects regulation of heart rate, in Fetus (PMID 7947501)
